CYP51G1, sterol 14-demethylase (Arabidopsis thaliana)

Lipid-related gene in the LIPID MAPS Proteome Database (LMP011316). Gene ID 837712. UniProt Q9SAA9.

Synonyms: CYP51; CYP51A2; CYP51G1; CYTOCHROME P450 51; CYTOCHROME P450 51A2; CYTOCHROME P450 51G1; EMB1738; embryo defective 1738; F25C20.17; F25C20_17
Alternate names: sterol 14-demethylase
EC Number: 1.14.13.70
Summary: putative obtusifoliol 14-alpha demethylase involved in sterol biosynthesis.
Catalytic Activity: A 14-alpha-methylsteroid + 3 O(2) + 3 NADPH = a Delta(14)-steroid + formate + 3 NADP(+) + 4 H(2)O. {ECO:0000269 PubMed:11437378, ECO:0000269 PubMed:16040657}.
Cofactor: Name=heme; Xref=ChEBI:CHEBI:30413;
Disruption Phenotype: Lack of membrane integrity. Seedling lethality. {ECO:0000269 PubMed:15266054, ECO:0000269 PubMed:16040657, ECO:0000269 PubMed:16169959}.
Function: Involved in sterol biosynthesis. Catalyzes the 14-alpha demethylation of obtusifoliol to 4 alpha-methyl-5 alpha-ergosta- 8,14,24(28)-trien-3 beta-ol. {ECO:0000269 PubMed:11437378, ECO:0000269 PubMed:16040657, ECO:0000269 PubMed:16169959}.
Similarity: Belongs to the cytochrome P450 family. {ECO:0000305}.
Subcellular Location: Membrane {ECO:0000305}; Single-pass membrane protein {ECO:0000305}.
Tissue Specificity: Expressed in leaves, roots, stems, siliques, flowers, flower buds and seedlings. {ECO:0000269 PubMed:16040657}.
KEGG pathways: Biosynthesis of secondary metabolites; Metabolic pathways; Steroid biosynthesis
Reactome pathways: Cholesterol biosynthesis
GO function: heme binding (IEA); iron ion binding (IEA); methyltransferase activity (IEA); sterol 14-demethylase activity (TAS)
GO process: demethylation (TAS); sterol biosynthetic process (IMP)
GO component: Golgi apparatus (IDA); endoplasmic reticulum (IDA); integral component of membrane (IEA); plasma membrane (IDA)
Domains: Cytochrome P450; Cytochrome P450, E-class, group IV; Cytochrome P450, conserved site